BATF
Organism: Homo sapiens

Complexes listed under this subunit:
1. bZIP transcription factor complex, BATF-BATF: BATF x2 [ComplexPortal; PMID 14755292, 23661758, 28186491]
2. bZIP transcription factor complex, BATF-DBP: DBP, BATF [ComplexPortal; PMID 14755292, 23661758, 28186491]
3. bZIP transcription factor complex, BATF-HLF: BATF, HLF [ComplexPortal; PMID 14755292, 23661758, 28186491]
4. bZIP transcription factor complex, BATF-DDIT3: DDIT3, BATF [ComplexPortal; PMID 14755292, 23661758, 28186491]
5. bZIP transcription factor complex, BATF-CEBPE: CEBPE, BATF [ComplexPortal; PMID 14755292, 23661758, 28186491]
6. bZIP transcription factor complex, BATF-NFIL3: BATF, NFIL3 [ComplexPortal; PMID 14755292, 23661758, 28186491]
7. bZIP transcription factor complex, BATF-CEBPG: CEBPG, BATF [ComplexPortal; PMID 14755292, 23661758, 28186491]
8. bZIP transcription factor complex, ATF5-BATF: BATF, ATF5 [ComplexPortal; PMID 20102225, 14755292, 23661758, 28186491]
9. bZIP transcription factor complex, BATF-CEBPD: CEBPD, BATF [ComplexPortal; PMID 20102225, 14755292, 23661758, 28186491]
10. bZIP transcription factor complex, BATF-CEBPB: CEBPB, BATF [ComplexPortal; PMID 20102225, 14755292, 23661758, 28186491]
11. bZIP transcription factor complex, BATF-NFE2L1: NFE2L1, BATF [ComplexPortal; PMID 20102225, 14755292, 23661758, 28186491]